A mathematical model

Compartments: default; nucleus

Species
- IkB_alpha [nucleus]: symbol s93; protein; initial 0
- csa17_degraded: symbol s108; degraded; in nucleus; initial 0; fixed
- sa13_degraded: symbol s122; degraded; in default; initial 0; fixed
- IkB_alpha [default]: symbol s123; protein; initial 0
- sa12_degraded: symbol s124; degraded; in default; initial 0
- A20 [nucleus]: symbol s126; gene; initial 0
- mRNAA20: symbol s127; rna; in default; initial 0
- A20 [default]: symbol s128; protein; initial 0
- sa444_degraded: symbol s129; degraded; in default; initial 0; fixed
- IKKi: symbol s130; protein; in default; initial 0
- sa19_degraded: symbol s131; degraded; in default; initial 0; fixed
- IKKa: symbol s132; protein; in default; initial 0
- IKKn: symbol s133; protein; in default; initial 0
- sa20_degraded: symbol s134; degraded; in default; initial 0; fixed
- IKK: symbol s150; gene; in nucleus; initial 0
- sa96_degraded: symbol s153; degraded; in default; initial 0; fixed
- sa97_degraded: symbol s154; degraded; in default; initial 0; fixed
- csa21_degraded: symbol s156; degraded; in default; initial 0; fixed
- csa18_degraded: symbol s157; degraded; in default; initial 0; fixed
- csa9_degraded: symbol s158; degraded; in nucleus; initial 0; fixed
- mRNAIKB_alpha: symbol s178; rna; in default; initial 0
- NFkB:IkB_alpha [default]: symbol s188; complex; initial 0
- NFkB:IKKa:Ikb_alpha: symbol s189; complex; in default; initial 0
- NFkB [default]: symbol s190; complex; initial 0
- IKKa:IKB_alpha: symbol s191; complex; in default; initial 0
- NFkB:IkB_alpha [nucleus]: symbol s192; complex; initial 0
- NFkB [nucleus]: symbol s195; complex; initial 0
- IKB_alpha: symbol s177; gene; in nucleus; initial 4.94066e-324
- NFkB [nucleus]: symbol s218; gene; initial 0

Reactions
1. re33: NFkB [nucleus] (complex) => csa17_degraded
   rate = k54 * s195
2. re34 (transcriptional activation): NFkB [nucleus] (gene) => NFkB [default]
   catalysts: NFkB [nucleus] (complex), IkB_alpha [nucleus]
   rate = (k39p1 * (s93 + k39p5) + k39p2 * (s195 + k39p5)) / ((s93 + k39p5) * (s195 + k39p5) + k39p3 * (s93 + k39p5) + k39p4 * (s195 + k39p5))
3. re44 (transcriptional activation): IKB_alpha => mRNAIKB_alpha
   catalysts: IkB_alpha [nucleus], NFkB [nucleus] (complex)
   rate = (k26p1 * (s93 + k26p5) + k26p2 * (s195 + k26p5)) / ((s93 + k26p5) * (s195 + k26p5) + k26p3 * (s93 + k26p5) + k26p4 * (s195 + k26p5))
4. re45: mRNAIKB_alpha => sa12_degraded
   rate = k27 * s178
5. re46: IkB_alpha [default] => sa13_degraded
   rate = k21 * s123
6. re47 (translational activation): mRNAIKB_alpha => IkB_alpha [default] + mRNAIKB_alpha
   rate = k22 * s178
7. re48 (transcriptional activation): A20 [nucleus] => mRNAA20
   catalyst: NFkB [nucleus] (complex)
   rate = k19 + k20 * s195
8. re49: IKKn => IKKa (active)
   rate = k1 * s133
9. re52: NFkB:IkB_alpha [default] => NFkB [default]
   rate = k12 * s188
10. re53: IKKn => sa19_degraded
   rate = k2 * s133
11. re56: IKKa (active) => sa20_degraded
   rate = k6 * s132
12. re57: IKKa:IKB_alpha => IKKa (active)
   rate = k8 * s191
13. re58 (heterodimer association): IKKa (active) + NFkB:IkB_alpha [default] => NFkB:IKKa:Ikb_alpha
   rate = k9 * s132 * s188
14. re59 (dissociation): NFkB:IKKa:Ikb_alpha => NFkB [default] + IKKa (active)
   rate = k10 * s189
15. re60: IKKi => sa444_degraded
   rate = k11 * s130
16. re61 (translational activation): mRNAA20 => A20 [default] + mRNAA20
   rate = k16 * s127
17. re63: IKKa (active) => IKKi
   catalyst: A20 [default]
   rate = k5 * s132 + k4 * s132 * s128
18. re64 (transcriptional activation): IKK => IKKn
   rate = k3
19. re65 (heterodimer association): IkB_alpha [default] + NFkB [default] => NFkB:IkB_alpha [default]
   rate = kf13 * s190 * s123 - kr13 * s188
20. re66 (heterodimer association): IkB_alpha [default] + IKKa (active) => IKKa:IKB_alpha
   rate = k7 * s132 * s123
21. re67 (transport): NFkB [default] => 5 NFkB [nucleus] (complex)
   rate = kf15 * s190 - kr15 * s195
22. re68 (transport): 5 NFkB:IkB_alpha [nucleus] => NFkB:IkB_alpha [default]
   rate = kf28 * s192 - kr28 * s188
23. re69 (heterodimer association): NFkB [nucleus] (complex) + IkB_alpha [nucleus] => NFkB:IkB_alpha [nucleus]
   rate = kf14 * s195 * s93 - kr14 * s192
24. re70: mRNAA20 => sa96_degraded
   rate = k17 * s127
25. re71: A20 [default] => sa97_degraded
   rate = k18 * s128
26. re72 (transport): IkB_alpha [default] => 5 IkB_alpha [nucleus]
   rate = kf23 * s123 - kr23 * s93
27. re74: NFkB [default] => csa21_degraded
   rate = k53 * s190
28. re75: NFkB:IkB_alpha [default] => csa18_degraded
   rate = k71 * s188
29. re76: NFkB:IkB_alpha [nucleus] => csa9_degraded
   rate = k72 * s192

Parameters
k1 = 0; k2 = 0.000125; k3 = 1e-05; k4 = 0.1; k5 = 0.0015; k6 = 0.000125; k7 = 0.24; k8 = 0.1; k9 = 1.2; k10 = 0.1; k11 = 0.000125; k12 = 2e-05
kf13 = 0.5; kr13 = 0; kf14 = 0.5; kr14 = 0; kf15 = 0.0025; kr15 = 8e-05; k16 = 0.5; k17 = 0.0004; k18 = 0.0003; k20 = 5e-07; k19 = 0; k21 = 0.0001
k22 = 0.5; kf23 = 0.001; kr23 = 0.0005; k25 = 0; k27 = 0.0004; kf28 = 0.01; kr28 = 0; kf32 = 10; kr32 = 0.0001; k42 = 0.0005; k43 = 0.1; k33 = 0.0005
k34 = 0.1; k69 = 0.006; k70 = 0.06; k49 = 0.0005; k50 = 0.02; k61 = 0.06; k62 = 0.6; k35 = 0.01; k36 = 0.0041; k37 = 5e-05; k38 = 6e-05; k39 = 0.00013
k40 = 6.4e-05; kf41 = 10; kr41 = 0.0001; k44 = 0.016; k45 = 0.0053; k46 = 5e-05; k47 = 6.4e-05; kf48 = 10; kr48 = 0.0001; k51 = 0.025; kf52 = 0.003; kr52 = 0.001
k53 = 0.0002; k54 = 0.0002; kf55 = 0.62; kr55 = 0.00048; kf56 = 0.62; kr56 = 0.00048; kf57 = 18.4; kr57 = 0.055; kf58 = 18.4; kr58 = 0.055; kf59 = 0.0038; kr59 = 8e-13
kf60 = 0.0038; kr60 = 8e-13; kf63 = 0.62; kr63 = 0.00048; kf64 = 0.62; kr64 = 0.00048; kf65 = 18.4; kr65 = 0.055; kf66 = 18.4; kr66 = 0.055; kf67 = 0.0038; kr67 = 8e-13
kf68 = 0.0038; kr68 = 8e-13; k71 = 0.0002; k72 = 0.0002; P0 (concentration of promoters) = 6.66e-06; k45p (=k43*k45*P0 / k46) = 7.07e-05; k39p1 (=k36*k39*P0*k34*kf68/(k37*kf64*(k38+k39))) = 2.2925e-07; k39p2 (=k39*k36*kr66*k70*P0/(k37*kf66*(k38+k39))) = 6.7e-08; k39p3 (=kf68/kf64) = 0.0061; k39p4 (=kr66/kf66) = 0.003; k39p5 (dummy) = 1e-10; k26p1 (=P0*k50*k60/k56) = 8.172e-10
k26p2 (=P0*kr58*k62/kf58) = 1.1957e-08; k26p3 (=kf60/kf56) = 0.0061; k26p4 (=kr58/kf58) = 0.003; k26p5 (dummy) = 1e-10

Events
- signal: when time > 72000, set k1 = 0.0025

This is Radulescu2008_NFkB_hierarchy_M_14_30_41 (BioModels MODEL7743528808).

Publication: PMID 18854041

NFkB model M(14,30,41)
This is a model of NFkB pathway functioning from hierarchy of models of decreasing complexity, created to demonstrate application of model reduction methods proposed in
Radulescu O, Gorban A., Zinovyev A., Lilienbaum. A. Robust simplifications of multiscale models in systems biology. Manuscript submitted.
The models are provided in CellDesigner v3.5 format. The name of the model M(x,y,z) should be deciphered as following:
x - number of species y - number of reactions z - number of parameters
Simulation protocol: The model can be simulated in CellDesigner directly, or in any simulator supporting events. The simulation period should be set up in 40 hours (t=144000 sec). The 'signal' event applies signal to the pathway at the moment t=20 hours=72000 sec.
For additional information please contact Andrei.Zinovyev at curie.fr